Pathway figure: A) Construction of PEA nanozymes from EGCG and L‐arginine (L‐Arg) via oxidative polymerization, Schiff‐base condensation, and Michael addition
Paper: Nitrogen‐Boosted H2O2 Production of Arginine‐Polyphenol Nanozyme Drives Oxidative Eustress for Hair Regeneration. Yifei Wang, et al. Adv Sci (Weinh). 2026 Mar;13(18). PMC13042590, S1
Candidate Homo sapiens genes, from OCR of the figure and alias matching: BPIFA4P, ARHGEF12, SHH, WNT1, WNT2, WNT2B, WNT3, WNT3A, WNT4, WNT6, WNT7A, WNT7B, WNT8A, WNT8B, WNT9A, WNT9B, WNT10A, WNT10B, WNT11, WNT16, WNT5A, WNT5B, CTNNB1, HNF4A, ORAI1, NFATC1, NFATC2, NFATC3, NFATC4, NFAT5, CDK4

Caption: A) Construction of PEA nanozymes from EGCG and L‐arginine (L‐Arg) via oxidative polymerization, Schiff‐base condensation, and Michael addition. Nitrogen atoms from L‐Arg optimize PEA‐catalyzed oxygen reduction: first, markedly increasing the abundance of semiquinone radicals; then, providing N‐centered active sites that promote efficient O2 adsorption and activation, thereby enhancing the precision and efficiency of semiquinone‐mediated electron/proton transfer; and finally strengthening the ubiquinone‐like/SOD‐like cascade catalysis to release dose‐controllable H2O2 in an N‐dependent manner. B) Intradermal delivery of PEA to telogen‐phase alopecic mice using microneedles enable in situ H2O2 generation within cells of the hair‐follicle microenvironment, inducing oxidative eustress, activating the Wnt/β‐catenin pathway and down‐regulate the Calcium signaling pathways, stimulating the release of factors such as Shh and removing follicular quiescence restriction, which together accelerate the transition from telogen to anagen[ 25, 26 ] and promote hair regeneration
